Tranport in Klebsiella pneumoniae subsp. pneumoniae MGH 78578
Subsystem of iYL1228, a genome-scale metabolic model of Klebsiella pneumoniae subsp. pneumoniae MGH 78578. It holds 2 reactions and 1 gene.

- Benzoate [extracellular space] ⇌ Benzoate [cytosol]. Benzoate transport (diffusion), encoded by KPN_SPONT.
- Protoheme C34H30FeN4O4 [periplasm] → Protoheme C34H30FeN4O4 [extracellular space]. Protoheme transport irreversible out via diffusion (periplasm to extracellular), no gene assigned.